Aldehyde dehydrogenase, mitochondrial (Aldehyde dehydrogenase, Aldh, UniProt A9J7N9)

Organism: not recorded
EC: 1.2.1.3
Copies in the complex: 4

Reactions catalysed:
3-Aminopropionaldehyde + NAD + Water => β-Alanine + NADH + Hydrogen Ion
Acetaldehyde + NAD + Water => Acetic acid + NADH + Hydrogen Ion
Pyruvaldehyde + NAD => Pyruvic acid + NADH + Water
(S)-Methylmalonic acid semialdehyde + NAD + Water => Methylmalonic acid + NADH
Pristanal + Coenzyme A => Pristanoyl-CoA
Farnesal + NAD + Water => Farnesoic Acid + NADH + Hydrogen Ion